backdoor pathway of androgen biosynthesis

Organisms with evidence: Homo sapiens, Mycobacterium tuberculosis H37Rv, Arabidopsis thaliana
Source: MetaCyc
The source copy stores no step order; order and directions below are inferred from shared metabolites.

Steps:
1. pregnenolone + a reduced [NADPH-hemoprotein reductase] + oxygen => 17-α-hydroxypregnenolone + an oxidized [NADPH-hemoprotein reductase] + H2O (EC 1.14.14.19; RXN66-340)
   enzyme: pregnenolone 17-α-hydroxylase [Homo sapiens], encoded by CYP17A1 (P05093); located in membrane, endoplasmic reticulum
2. 17-α-hydroxypregnenolone + NAD+ <=> NADH + H+ + pregn-5-ene-3,20-dione-17-ol (EC 1.1.1.145; RXN66-350)
   enzyme: 17-hydroxypregnenolone dehydrogenase [Homo sapiens], encoded by HSD3B2 (P26439); located in membrane, endoplasmic reticulum, mitochondrion
   enzyme: 17-hydroxypregnenolone dehydrogenase [Homo sapiens], encoded by HSD3B1 (P14060); located in endoplasmic reticulum, membrane, mitochondrion
3. pregn-5-ene-3,20-dione-17-ol <=> 17-α-hydroxyprogesterone (EC 5.3.3.1; RXN66-351)
   enzyme: 17-hydroxyprogesterone isomerase [Homo sapiens], encoded by HSD3B1 (P14060); located in endoplasmic reticulum, membrane, mitochondrion
   enzyme: 17-hydroxyprogesterone isomerase [Homo sapiens], encoded by HSD3B2 (P26439); located in membrane, endoplasmic reticulum, mitochondrion
4. pregnenolone + NAD+ <=> pregn-5-ene-3,20-dione + NADH + H+ (EC 1.1.1.145; RXN66-353)
   enzyme: pregnenolone 3-dehydrogenase [Homo sapiens], encoded by HSD3B2 (P26439); located in membrane, endoplasmic reticulum, mitochondrion
   enzyme: pregnenolone dehydrogenase [Mycobacterium tuberculosis], encoded by hsdD (Rv1106c); located in cytosol
   enzyme: pregnenolone 3-dehydrogenase [Homo sapiens], encoded by HSD3B1 (P14060); located in endoplasmic reticulum, membrane, mitochondrion
5. pregn-5-ene-3,20-dione => progesterone (EC 5.3.3.1; RXN66-354)
   enzyme: progesterone isomerase [Homo sapiens], encoded by HSD3B2 (P26439); located in membrane, endoplasmic reticulum, mitochondrion
   enzyme: preg-5-en-3,20-dione isomerase [Mycobacterium tuberculosis], encoded by hsdD (Rv1106c); located in cytosol
   enzyme: progesterone isomerase [Homo sapiens], encoded by HSD3B1 (P14060); located in endoplasmic reticulum, membrane, mitochondrion
6. progesterone + oxygen + a reduced [NADPH-hemoprotein reductase] => 17-α-hydroxyprogesterone + an oxidized [NADPH-hemoprotein reductase] + H2O (EC 1.14.14.19; RXN66-355)
   enzyme: progesterone 17-hydroxylase [Homo sapiens], encoded by CYP17A1 (P05093); located in membrane, endoplasmic reticulum
7. 17-α-hydroxyprogesterone + NADPH + H+ => 5alpha-pregnan-17alpha-3,20-dione-17-ol + NADP+ (EC 1.3.1.22; RXN-21973)
   enzyme: 17-alpha-hydroxyprogesterone 5alpha-reductase, gene not recorded
   follows step 3
8. 5alpha-pregnan-17alpha-3,20-dione-17-ol + NAD(P)H + H+ => 17-hydroxybrexanolone + NAD(P)+ (EC 1.1.1.213; RXN-21979)
   enzyme: 5alpha-pregnan-17alpha-3,20-dione-17-ol reductase, gene not recorded
9. 17-hydroxybrexanolone + a reduced [NADPH-hemoprotein reductase] + oxygen => androsterone + acetate + an oxidized [NADPH-hemoprotein reductase] + H2O + H+ (EC 1.14.14.32; RXN-21976)
   enzyme: 17-hydroxyallopregnanolone deacetylase, gene not recorded
10. androsterone + NADPH + H+ => 5-α-androstan-3α,17β-diol + NADP+ (EC 1.1.1.64; RXN-21978)
   enzyme: androsteone 17beta-reductase, gene not recorded
11. 5-α-androstan-3α,17β-diol + NADP+ => 17-β-hydroxy-5-α-androstan-3-one + NADPH + H+ (EC 1.1.1.210; 1.1.1.210-RXN)
   enzyme: 5α-dihydrotestosteron reductase [Arabidopsis thaliana], encoded by AKR4C8 (At2g37760); located in cytosol
   enzyme: 5α-dihydrotestosterone reductase [Arabidopsis thaliana], encoded by AKR4C9 (At2g37770); located in chloroplast
   enzyme: 5-alpha-androstan-3beta,17beta-diol delta-isomerase [Homo sapiens], encoded by HSD3B1 (P14060); located in endoplasmic reticulum, membrane, mitochondrion

Genes (6): CYP17A1, HSD3B2, HSD3B1, hsdD, AKR4C8, AKR4C9

Identifier: PWY-8200
Synonyms: androgen biosynthesis backdoor pathway,5α-dihydrotestosterone biosynthesis alternative pathway; DHT biosynthesis alternative pathway
Pathway class: Hormone, Neurotransmitter, and Signaling Molecule Biosynthesis
Expected taxonomic range: Vertebrata
